RHEA:40407: 1-O-hexadecyl-2-(9Z-octadecenoyl)-sn-glycerol + ATP = 1-O-hexadecyl-2-(9Z-octadecenoyl)-sn-glycero-3-phosphate + ADP + H(+)

Left side:
- 1-O-hexadecyl-2-(9Z-octadecenoyl)-sn-glycerol [1-palmityl-2-oleoyl-sn-glycerol]: CHEBI:77185; formula C37H72O4, charge 0; SMILES CCCCCCCC/C=C\CCCCCCCC(=O)O[C@@H](CO)COCCCCCCCCCCCCCCCC
- ATP [ATP(4−)]: CHEBI:30616; formula C10H12N5O13P3, charge -4; SMILES Nc1ncnc2c1ncn2[C@@H]1O[C@H](COP(=O)([O-])OP(=O)([O-])OP(=O)([O-])[O-])[C@@H](O)[C@H]1O
Right side:
- 1-O-hexadecyl-2-(9Z-octadecenoyl)-sn-glycero-3-phosphate [1-palmityl-2-oleoyl-sn-glycero-3-phosphate(2−)]: CHEBI:77187; formula C37H71O7P, charge -2; SMILES CCCCCCCC/C=C\CCCCCCCC(=O)O[C@H](COCCCCCCCCCCCCCCCC)COP(=O)([O-])[O-]
- ADP [ADP(3−)]: CHEBI:456216; formula C10H12N5O10P2, charge -3; SMILES Nc1ncnc2c1ncn2[C@@H]1O[C@H](COP(=O)([O-])OP(=O)([O-])[O-])[C@@H](O)[C@H]1O
- H(+) [hydron]: CHEBI:15378; formula H, charge 1; SMILES [H+]
Reaction SMILES (left to right): CCCCCCCC/C=C\CCCCCCCC(=O)O[C@@H](CO)COCCCCCCCCCCCCCCCC.NC1=NC=NC2=C1N=CN2[C@@H]1O[C@H](COP(=O)([O-])OP(=O)([O-])OP(=O)([O-])[O-])[C@@H](O)[C@H]1O>>CCCCCCCC/C=C\CCCCCCCC(=O)O[C@H](COCCCCCCCCCCCCCCCC)COP(=O)([O-])[O-].NC1=NC=NC2=C1N=CN2[C@@H]1O[C@H](COP(=O)([O-])OP(=O)([O-])[O-])[C@@H](O)[C@H]1O.[H+]
Status: approved, chemically balanced.
Specific form of: 1-O-alkyl-2-acyl-sn-glycerol + ATP = 1-O-alkyl-2-acyl-sn-glycero-3-phosphate + ADP + H(+) (RHEA:44072)

Enzymes curated in Swiss-Prot (8 proteins, 5 organisms):
- Homo sapiens (Human): DGKA, Diacylglycerol kinase alpha (P23743; physiological direction left-to-right; experimental; PMID:15544348, PMID:2175712); DGKZ, Diacylglycerol kinase zeta (Q13574; physiological direction left-to-right; experimental; PMID:15544348)
- Bos taurus (Bovine): DGKA, Diacylglycerol kinase alpha (A0JN54; physiological direction left-to-right; by similarity)
- Mus musculus (Mouse): Dgka, Diacylglycerol kinase alpha (O88673; physiological direction left-to-right; by similarity); Dgkz, Diacylglycerol kinase zeta (Q80UP3; physiological direction left-to-right; by similarity)
- Rattus norvegicus (Rat): Dgkz, Diacylglycerol kinase zeta (O08560; physiological direction left-to-right; by similarity); Dgka, Diacylglycerol kinase alpha (P51556; physiological direction left-to-right; by similarity)
- Sus scrofa (Pig): DGKA, Diacylglycerol kinase alpha (P20192; physiological direction left-to-right; by similarity)

Literature: PMID:15544348
